MetaCyc pathway class: Coumarin Biosynthesis

ModelSEED biochemistry holds 68 reactions in this class.

Broader classes: Phenylpropanoid Derivative Biosynthesis; Secondary Metabolite Biosynthesis

Narrower classes: Coumarin Phytoalexin Biosynthesis

Pathways whose reactions all fall in this class (15):
- 3-amino-4,7-dihydroxy-coumarin biosynthesis (5 reactions)
- 6-methoxymellein biosynthesis (3 reactions)
- cichoriin interconversion (2 reactions)
- coumarin biosynthesis (via 2-coumarate) (7 reactions)
- coumarin metabolism (to melilotic acid) (3 reactions)
- coumarins biosynthesis (engineered) (12 reactions)
- daphnetin modification (4 reactions)
- daphnin interconversion (3 reactions)
- esculetin biosynthesis (2 reactions)
- esculetin modification (7 reactions)
- linear furanocoumarin biosynthesis (7 reactions)
- phenylpropanoid biosynthesis, initial reactions (3 reactions)
- scopoletin biosynthesis (3 reactions)
- superpathway of scopolin and esculin biosynthesis (17 reactions)
- umbelliferone biosynthesis (3 reactions)